Curated chemical-gene interactions, Comparative Toxicogenomics Database
Organism: Rattus norvegicus

Effects on cell and tissue processes:
- the compound results in increased cellular metabolic process, in Myoblasts, Cell Line (PMID 31706004)

Compound: 4-HO-MET (MeSH C000656253)
